RHEA:57020: apulose kinase

Enzyme classification: EC 2.7.1.233, apulose kinase
Equation: apulose + ATP = apulose 4-phosphate + ADP + H(+)
Left side:
- apulose: CHEBI:141348; formula C5H10O5, charge 0; SMILES O=C(CO)C(O)(CO)CO
- ATP [ATP(4−)]: CHEBI:30616; formula C10H12N5O13P3, charge -4; SMILES Nc1ncnc2c1ncn2[C@@H]1O[C@H](COP(=O)([O-])OP(=O)([O-])OP(=O)([O-])[O-])[C@@H](O)[C@H]1O
Right side:
- apulose 4-phosphate [apulose 4-phosphate(2−)]: CHEBI:141351; formula C5H9O8P, charge -2; SMILES O=C(CO)C(O)(CO)COP(=O)([O-])[O-]
- ADP [ADP(3−)]: CHEBI:456216; formula C10H12N5O10P2, charge -3; SMILES Nc1ncnc2c1ncn2[C@@H]1O[C@H](COP(=O)([O-])OP(=O)([O-])[O-])[C@@H](O)[C@H]1O
- H(+) [hydron]: CHEBI:15378; formula H, charge 1; SMILES [H+]
Reaction SMILES (left to right): O=C(CO)C(O)(CO)CO.NC1=NC=NC2=C1N=CN2[C@@H]1O[C@H](COP(=O)([O-])OP(=O)([O-])OP(=O)([O-])[O-])[C@@H](O)[C@H]1O>>O=C(CO)C(O)(CO)COP(=O)([O-])[O-].NC1=NC=NC2=C1N=CN2[C@@H]1O[C@H](COP(=O)([O-])OP(=O)([O-])[O-])[C@@H](O)[C@H]1O.[H+]
Status: approved, chemically balanced.
Cross-references: MetaCyc RXN-20928; KEGG R12792

Enzymes curated in Swiss-Prot (1 proteins, 1 organisms):
- Pectobacterium atrosepticum (strain SCRI 1043 / ATCC BAA-672) (Erwinia carotovora subsp. atroseptica): aplK, Apulose kinase (Q6D5T8; experimental; PMID:29867142)

Literature: PMID:29867142
